(31R)-8,12-diethylbacteriochlorophyllide e (cpd33658) in ModelSEED biochemistry

formula C35H35MgN4O5, charge -1, mass 614.982; SMILES CCC1=C(C=O)C2=Cc3c([C@@H](C)O)c(C)c4[n]3[Mg]35<-[N]2=C1C=c1c(CC)c2c([n]13)=C(CC2=O)C1=[N]->5C(=C4C)[C@@H](C)[C@@H]1CCC(=O)[O-]

MetaCyc CPD-18879

Formed in:
- (31R)-8,12-diethyl-71,71-dihydroxybacteriochlorophyllide c <=> H2O + (31R)-8,12-diethylbacteriochlorophyllide e (rxn43457)
- H2O + 2 S-Adenosyl-L-methionine + (31R)-8,12-diethylbacteriochlorophyllide c <=> 2 L-Methionine + 2 H+ + 2 5'-Deoxyadenosine + (31R)-8,12-diethylbacteriochlorophyllide e (rxn47125)
Consumed in:
- H+ + Farnesyldiphosphate + (31R)-8,12-diethylbacteriochlorophyllide e <=> PPi + (31R)-8,12-diethylbacteriochlorophyll e (rxn45074)